Furan-2,5-dicarbaldehyde
KEGG compound C20899
Also called: 2,5-Furandicarboxaldehyde

Reactions
* 5-Hydroxymethyl-2-furaldehyde + Oxygen <=> Furan-2,5-dicarbaldehyde + Hydrogen peroxide (R10853, EC 1.1.3.47)
* Furan-2,5-dicarbaldehyde + H2O <=> 5-(Dihydroxymethyl)furan-2-carbaldehyde (R10854, EC 1.1.3.47)
